Reaction: 9 Photosystem I excited chlorophyll A, Qy band (long wavelength) (MNXM1092694) + Photon energy loss (heat/fluorescence) (MNXM1093977) + Chlorophyll a (MNXM736583) = 10 Photosystem II excited chlorophyll A, Qy band (long wavelength) (MNXM1092695)
Not balanced or not checked.
Compounds:
- Photosystem I excited chlorophyll A, Qy band (long wavelength) (MNXM1092694; biggM:chla_qy1_exc)
- Photon energy loss (heat/fluorescence) (MNXM1093977; biggM:pho_loss)
- Chlorophyll a (MNXM736583; biggM:cholphya)
- Photosystem II excited chlorophyll A, Qy band (long wavelength) (MNXM1092695; biggM:chla_qy2_exc)

The same reaction in each source database:
- BiGG: 0.1 Chlorophyll a + 0.9 Photosystem I excited chlorophyll A, Qy band (long wavelength) + 0.1 Photon energy loss (heat/fluorescence) = Photosystem II excited chlorophyll A, Qy band (long wavelength)

Names: State transition energy transfer (PSII ChlA Qy to PSI ChlA Qy)

Source identifiers: BiGG STCHLPSIum
MetaNetX MNXR162786
